Pathway: trans-cinnamate biosynthesis
Organism: Flammulina velutipes (Agaricus velutipes)

Class: Phenylpropanoid metabolism

Sub-pathway: trans-cinnamate from L-phenylalanine
Step 1 of 1: Phenylalanine ammonia-lyase, gene PAL1, UniProt A0A0A7AAW9, EC 4.3.1.24
  L-phenylalanine = (E)-cinnamate + NH4(+) [RHEA:21384]
  Location: Cytoplasm
  Function: Catalyzes the non-oxidative deamination of L-phenylalanine to form trans-cinnamic acid and a free ammonium ion (By similarity). Facilitates the commitment step in phenylpropanoid pathways that produce secondary metabolites such as lignins, coumarins and flavonoids (By similarity).
  Evidence for the pathway: curator inference
